Outline of the PKC regulation of COX-2 and IL-8 production and the potential acting points of ghrelin (GHRP-2) in ovarian granulosa cells
Growth Hormone Releasing Peptide-2 Attenuation of Protein Kinase C-Induced Inflammation in Human Ovarian Granulosa Cells. Yi-Ning Chao, et al. Int J Mol Sci. 2016 Aug;17(8):1359. PMC5000754, F12

Outline of the PKC regulation of COX-2 and IL-8 production and the potential acting points of ghrelin (GHRP-2) in ovarian granulosa cells. PKC activates the intracellular signaling pathways, including the MAPKs (p38, JNK, ERK) as well as the NF-κB pathways, both of which would lead to transcription of COX-2 and IL-8, and consequently mediate the output of PGE2 and IL-8. Ghrelin (GHRP-2) may regulate MKP-1 and PPA2 to affect the PKC-mediated activation of MAPKs and NF-κB, as well as activate the Akt pathway, and subsequently to attenuate the PKC-induced COX-2 and IL-8 transcription, resulting in reduction of COX-2 and IL-8 protein levels as well as PGE2 and IL-8 secretion.

Candidate Homo sapiens genes, from OCR of the figure and alias matching: JUNB, FOSL1, MAPK8, JUND, AKT2, FOSL2, GHRL, FOS, FOSB, MAPK3, PRKCH, JUN, MAPK10, MAPK14, PRKCI, PRKD3, MAPK9, AKT1, PRKCB, PRKCA, MAPK11, CXCL8, MAPK1, PRKCD, AKT3, MAPK12, NFKB1, PRKCQ, MAPK13, PRKCG, PRKCE, PRKCZ, DUSP1
